One subsystem of Published model iRS605_fixed, a genome-scale metabolic model of an organism that the file does not name: 6 reactions.
The model file names no subsystems; reactions are grouped by the subsystem or pathway that their identifiers have in BiGG, VMH, KEGG or MetaCyc, so a group may be only a fragment of its pathway.

reaction | equation | compartment | EC | gene rule | PMID
glycine C-acetyltransferase | Acetyl-CoA + Glycine ⇌ L-2-Amino-3-oxobutanoate + CoA | cytosol | 2.3.1.29, 2.3.1.37 | - | -
phosphoglycerate dehydrogenase | 3-Phospho-D-glycerate + NAD+ → 3-Phosphohydroxypyruvate + H+ + NADH | cytosol | 1.1.1.95 | - | -
phosphoserine transaminase | 3-Phosphohydroxypyruvate + L-Glutamate → 2-Oxoglutarate + O-Phospho-L-serine | cytosol | 2.6.1.52 | - | -
phosphoserine phosphatase (L-serine) | H2O + O-Phospho-L-serine → Phosphate + L-Serine | cytosol | 3.1.3.3 | - | -
L-serine deaminase | L-Serine → Ammonium + Pyruvate | cytosol | 4.3.1.15, 4.3.1.17, 4.3.1.19 | - | -
L-threonine dehydrogenase (w/ AOBUTDs) | NAD+ + L-Threonine → L-2-Amino-3-oxobutanoate + H+ + NADH | cytosol | 1.1.1.103 | - | -

Subsystem: Glycine and Serine Metabolism